Pathway: tricarboxylic acid cycle
Organism: Uromyces fabae (Rust fungus)

Class: Carbohydrate metabolism

Sub-pathway: fumarate from succinate (eukaryal route)
Step 1 of 1: Succinate dehydrogenase [ubiquinone] iron-sulfur subunit, mitochondrial, gene SDH2, UniProt Q70KF8, EC 1.3.5.1
  a quinone + succinate = fumarate + a quinol [RHEA:40523]
  Cofactors: [2Fe-2S] cluster, [3Fe-4S] cluster, [4Fe-4S] cluster
  Location: Mitochondrion inner membrane; Peripheral membrane protein; Matrix side
  Function: Iron-sulfur protein (IP) subunit of succinate dehydrogenase (SDH) that is involved in complex II of the mitochondrial electron transport chain and is responsible for transferring electrons from succinate to ubiquinone (coenzyme Q).
